Possible Homo sapiens genes, matched automatically to the figure's text: MSH6, MSH2, MSH3

Caption: Synthetic lethality as a therapeutic strategy for the treatment of MMR-deficient cancers. (A) DNA mismatch repair is a stepwise process. In the schematic the MutSα heterodimer (Msh2-Msh6) recognizes a single-base mispair while MutSβ (Msh2-Msh3) primarily (but not exclusively [-]) initiates the repair of larger insertions/deletions (IDLs) of two to four bases. Recognition activates the recruitment of MutLα (Mlh1-Pms2) and multiple downstream factors (for example, Exo1, PCNA, RFC, RPA, and DNA pol δ) for repair by lesion excision and strand resynthesis. Each MutS also has roles independent of these downstream effectors of MMR: as an example, MutSα associates with cell cycle regulators at sites of DNA damage to mediate arrest and apoptosis [], while MutSβ contributes to the repair of double-strand breaks via recombinatorial single-strand annealing [,]. Mutations in many factors from this pathway are associated with cancer. (B) Loss of A (for example, MSH2) is a common initiating event in many colorectal cancers. Candidate screening seeks to identify and exploit negative genetic relationships (synthetic sick/lethal) to selectively kill cells that harbor the MSH2 deficiency, but spare those lacking this cancer-related alteration.
Paper: Evolutionarily conserved genetic interactions with budding and fission yeast MutS identify orthologous relationships in mismatch repair-deficient cancer cells. Elena Tosti, et al. Genome Med. 2014;6:68. PMC4189729, F1
Pathway figure: Synthetic lethality as a therapeutic strategy for the treatment of MMR-deficient cancers
